Polypeptide chain elongation in Aspergillus terreus (strain NIH 2624 / FGSC A1156)

Class: Protein biosynthesis

Member: Elongation factor G, mitochondrial, gene mef1, UniProt Q0CLP3
  Location: Mitochondrion
  Function: Mitochondrial GTPase that catalyzes the GTP-dependent ribosomal translocation step during translation elongation. During this step, the ribosome changes from the pre-translocational (PRE) to the post-translocational (POST) state as the newly formed A-site-bound peptidyl-tRNA and P-site-bound deacylated tRNA move to the P and E sites, respectively. Catalyzes the coordinated movement of the two tRNA molecules, the mRNA and conformational changes in the ribosome.
  Evidence for the pathway: by sequence model
